MNXR179860: R_choline_reduced_ferredoxin_oxygen_oxidoreductase

Reaction: a reduced ferredoxin [iron-sulfur] cluster (MNXM169) + O2 (MNXM735438) + choline (MNXM90) = an oxidized ferredoxin [iron-sulfur] cluster (MNXM178) + betaine aldehyde (MNXM457) + H2O (WATER)
Not balanced or not checked.

The same reaction in each source database:
- ModelSEED rxn31521 (R_choline_reduced_ferredoxin_oxygen_oxidoreductase; R_R07409_c): O2 + Choline + Reducedferredoxin = H2O + Betaine aldehyde + Oxidizedferredoxin
